LRRC8D
Organism: Homo sapiens

Complexes listed under this subunit:
- LRRC8D x6 [PDB; PDB:6m04]
- LRRC8A-LRRC8D complex: LRRC8D, LRRC8A [CORUM; PMID 26824658]
- SWELL1-containing complex: LRRC8E, LRRC8B, LRRC8D, LRRC8A, LRRC8C [CORUM, hu.MAP2; PMID 26824658]